2,4,5,2',4',5'-hexachlorobiphenyl (part 13 of 20)
Mus musculus, Comparative Toxicogenomics Database, MeSH C014024

- [2,4,4'-trichlorobiphenyl co-treated with 2,5,2',5'-tetrachlorobiphenyl co-treated with 2,4,5,2',5'-pentachlorobiphenyl co-treated with 2,2',3',4,4',5-hexachlorobiphenyl co-treated with 2,4,5,2',4',5'-hexachlorobiphenyl co-treated with PCB 180] results in increased expression of NUP155 mRNA (PMID 25510870)
- [2,4,4'-trichlorobiphenyl co-treated with 2,5,2',5'-tetrachlorobiphenyl co-treated with 2,4,5,2',5'-pentachlorobiphenyl co-treated with 2,2',3',4,4',5-hexachlorobiphenyl co-treated with 2,4,5,2',4',5'-hexachlorobiphenyl co-treated with PCB 180] results in increased expression of NUP205 mRNA (PMID 25510870)
- [2,4,4'-trichlorobiphenyl co-treated with 2,5,2',5'-tetrachlorobiphenyl co-treated with 2,4,5,2',5'-pentachlorobiphenyl co-treated with 2,2',3',4,4',5-hexachlorobiphenyl co-treated with 2,4,5,2',4',5'-hexachlorobiphenyl co-treated with PCB 180] results in increased expression of NUP37 mRNA (PMID 25510870)
- [2,4,4'-trichlorobiphenyl co-treated with 2,5,2',5'-tetrachlorobiphenyl co-treated with 2,4,5,2',5'-pentachlorobiphenyl co-treated with 2,2',3',4,4',5-hexachlorobiphenyl co-treated with 2,4,5,2',4',5'-hexachlorobiphenyl co-treated with PCB 180] results in decreased expression of NUP93 mRNA (PMID 25510870)
- [2,4,4'-trichlorobiphenyl co-treated with 2,5,2',5'-tetrachlorobiphenyl co-treated with 2,4,5,2',5'-pentachlorobiphenyl co-treated with 2,2',3',4,4',5-hexachlorobiphenyl co-treated with 2,4,5,2',4',5'-hexachlorobiphenyl co-treated with PCB 180] results in decreased expression of NUPR2 mRNA (PMID 25510870)
- [2,4,4'-trichlorobiphenyl co-treated with 2,5,2',5'-tetrachlorobiphenyl co-treated with 2,4,5,2',5'-pentachlorobiphenyl co-treated with 2,2',3',4,4',5-hexachlorobiphenyl co-treated with 2,4,5,2',4',5'-hexachlorobiphenyl co-treated with PCB 180] results in increased expression of NUSAP1 mRNA (PMID 25510870)
- [2,4,4'-trichlorobiphenyl co-treated with 2,5,2',5'-tetrachlorobiphenyl co-treated with 2,4,5,2',5'-pentachlorobiphenyl co-treated with 2,2',3',4,4',5-hexachlorobiphenyl co-treated with 2,4,5,2',4',5'-hexachlorobiphenyl co-treated with PCB 180] results in decreased expression of NWD2 mRNA (PMID 25510870)
- [2,4,4'-trichlorobiphenyl co-treated with 2,5,2',5'-tetrachlorobiphenyl co-treated with 2,4,5,2',5'-pentachlorobiphenyl co-treated with 2,2',3',4,4',5-hexachlorobiphenyl co-treated with 2,4,5,2',4',5'-hexachlorobiphenyl co-treated with PCB 180] results in decreased expression of NXNL1 mRNA (PMID 25510870)
- [2,4,4'-trichlorobiphenyl co-treated with 2,5,2',5'-tetrachlorobiphenyl co-treated with 2,4,5,2',5'-pentachlorobiphenyl co-treated with 2,2',3',4,4',5-hexachlorobiphenyl co-treated with 2,4,5,2',4',5'-hexachlorobiphenyl co-treated with PCB 180] results in increased expression of NYAP2 mRNA (PMID 25510870)
- [2,4,4'-trichlorobiphenyl co-treated with 2,5,2',5'-tetrachlorobiphenyl co-treated with 2,4,5,2',5'-pentachlorobiphenyl co-treated with 2,2',3',4,4',5-hexachlorobiphenyl co-treated with 2,4,5,2',4',5'-hexachlorobiphenyl co-treated with PCB 180] results in increased expression of OBI1 mRNA (PMID 25510870)
- [2,4,4'-trichlorobiphenyl co-treated with 2,5,2',5'-tetrachlorobiphenyl co-treated with 2,4,5,2',5'-pentachlorobiphenyl co-treated with 2,2',3',4,4',5-hexachlorobiphenyl co-treated with 2,4,5,2',4',5'-hexachlorobiphenyl co-treated with PCB 180] results in increased expression of OBOX6 mRNA (PMID 25510870)
- 2,4,5,2',4',5'-hexachlorobiphenyl promotes the reaction [TJP1 protein binds to OCLN protein] (PMID 20064788)
- [2,4,4'-trichlorobiphenyl co-treated with 2,5,2',5'-tetrachlorobiphenyl co-treated with 2,4,5,2',5'-pentachlorobiphenyl co-treated with 2,2',3',4,4',5-hexachlorobiphenyl co-treated with 2,4,5,2',4',5'-hexachlorobiphenyl co-treated with PCB 180] results in decreased expression of OGDHL mRNA (PMID 25510870)
- [2,4,4'-trichlorobiphenyl co-treated with 2,5,2',5'-tetrachlorobiphenyl co-treated with 2,4,5,2',5'-pentachlorobiphenyl co-treated with 2,2',3',4,4',5-hexachlorobiphenyl co-treated with 2,4,5,2',4',5'-hexachlorobiphenyl co-treated with PCB 180] results in increased expression of OGT mRNA (PMID 25510870)
- [2,4,4'-trichlorobiphenyl co-treated with 2,5,2',5'-tetrachlorobiphenyl co-treated with 2,4,5,2',5'-pentachlorobiphenyl co-treated with 2,2',3',4,4',5-hexachlorobiphenyl co-treated with 2,4,5,2',4',5'-hexachlorobiphenyl co-treated with PCB 180] results in increased expression of OIP5 mRNA (PMID 25510870)
- [2,4,4'-trichlorobiphenyl co-treated with 2,5,2',5'-tetrachlorobiphenyl co-treated with 2,4,5,2',5'-pentachlorobiphenyl co-treated with 2,2',3',4,4',5-hexachlorobiphenyl co-treated with 2,4,5,2',4',5'-hexachlorobiphenyl co-treated with PCB 180] results in decreased expression of OLFML3 mRNA (PMID 25510870)
- [2,4,4'-trichlorobiphenyl co-treated with 2,5,2',5'-tetrachlorobiphenyl co-treated with 2,4,5,2',5'-pentachlorobiphenyl co-treated with 2,2',3',4,4',5-hexachlorobiphenyl co-treated with 2,4,5,2',4',5'-hexachlorobiphenyl co-treated with PCB 180] results in increased expression of OLIG3 mRNA (PMID 25510870)
- [2,4,4'-trichlorobiphenyl co-treated with 2,5,2',5'-tetrachlorobiphenyl co-treated with 2,4,5,2',5'-pentachlorobiphenyl co-treated with 2,2',3',4,4',5-hexachlorobiphenyl co-treated with 2,4,5,2',4',5'-hexachlorobiphenyl co-treated with PCB 180] results in decreased expression of OMG mRNA (PMID 25510870)
- [2,4,4'-trichlorobiphenyl co-treated with 2,5,2',5'-tetrachlorobiphenyl co-treated with 2,4,5,2',5'-pentachlorobiphenyl co-treated with 2,2',3',4,4',5-hexachlorobiphenyl co-treated with 2,4,5,2',4',5'-hexachlorobiphenyl co-treated with PCB 180] results in decreased expression of OPCML mRNA (PMID 25510870)
- [2,4,4'-trichlorobiphenyl co-treated with 2,5,2',5'-tetrachlorobiphenyl co-treated with 2,4,5,2',5'-pentachlorobiphenyl co-treated with 2,2',3',4,4',5-hexachlorobiphenyl co-treated with 2,4,5,2',4',5'-hexachlorobiphenyl co-treated with PCB 180] results in decreased expression of OPRM1 mRNA (PMID 25510870)
- [2,4,4'-trichlorobiphenyl co-treated with 2,5,2',5'-tetrachlorobiphenyl co-treated with 2,4,5,2',5'-pentachlorobiphenyl co-treated with 2,2',3',4,4',5-hexachlorobiphenyl co-treated with 2,4,5,2',4',5'-hexachlorobiphenyl co-treated with PCB 180] results in decreased expression of OR10AD1C mRNA (PMID 25510870)
- [2,4,4'-trichlorobiphenyl co-treated with 2,5,2',5'-tetrachlorobiphenyl co-treated with 2,4,5,2',5'-pentachlorobiphenyl co-treated with 2,2',3',4,4',5-hexachlorobiphenyl co-treated with 2,4,5,2',4',5'-hexachlorobiphenyl co-treated with PCB 180] results in decreased expression of OR10AK12 mRNA (PMID 25510870)
- [2,4,4'-trichlorobiphenyl co-treated with 2,5,2',5'-tetrachlorobiphenyl co-treated with 2,4,5,2',5'-pentachlorobiphenyl co-treated with 2,2',3',4,4',5-hexachlorobiphenyl co-treated with 2,4,5,2',4',5'-hexachlorobiphenyl co-treated with PCB 180] results in decreased expression of OR10AK7 mRNA (PMID 25510870)
- [2,4,4'-trichlorobiphenyl co-treated with 2,5,2',5'-tetrachlorobiphenyl co-treated with 2,4,5,2',5'-pentachlorobiphenyl co-treated with 2,2',3',4,4',5-hexachlorobiphenyl co-treated with 2,4,5,2',4',5'-hexachlorobiphenyl co-treated with PCB 180] results in decreased expression of OR10C1 mRNA (PMID 25510870)
- [2,4,4'-trichlorobiphenyl co-treated with 2,5,2',5'-tetrachlorobiphenyl co-treated with 2,4,5,2',5'-pentachlorobiphenyl co-treated with 2,2',3',4,4',5-hexachlorobiphenyl co-treated with 2,4,5,2',4',5'-hexachlorobiphenyl co-treated with PCB 180] results in decreased expression of OR10S1 mRNA (PMID 25510870)
- [2,4,4'-trichlorobiphenyl co-treated with 2,5,2',5'-tetrachlorobiphenyl co-treated with 2,4,5,2',5'-pentachlorobiphenyl co-treated with 2,2',3',4,4',5-hexachlorobiphenyl co-treated with 2,4,5,2',4',5'-hexachlorobiphenyl co-treated with PCB 180] results in decreased expression of OR13A27 mRNA (PMID 25510870)
- [2,4,4'-trichlorobiphenyl co-treated with 2,5,2',5'-tetrachlorobiphenyl co-treated with 2,4,5,2',5'-pentachlorobiphenyl co-treated with 2,2',3',4,4',5-hexachlorobiphenyl co-treated with 2,4,5,2',4',5'-hexachlorobiphenyl co-treated with PCB 180] results in decreased expression of OR13C7B mRNA (PMID 25510870)
- [2,4,4'-trichlorobiphenyl co-treated with 2,5,2',5'-tetrachlorobiphenyl co-treated with 2,4,5,2',5'-pentachlorobiphenyl co-treated with 2,2',3',4,4',5-hexachlorobiphenyl co-treated with 2,4,5,2',4',5'-hexachlorobiphenyl co-treated with PCB 180] results in decreased expression of OR1AD8 mRNA (PMID 25510870)
- [2,4,4'-trichlorobiphenyl co-treated with 2,5,2',5'-tetrachlorobiphenyl co-treated with 2,4,5,2',5'-pentachlorobiphenyl co-treated with 2,2',3',4,4',5-hexachlorobiphenyl co-treated with 2,4,5,2',4',5'-hexachlorobiphenyl co-treated with PCB 180] results in increased expression of OR1E32 mRNA (PMID 25510870)
- [2,4,4'-trichlorobiphenyl co-treated with 2,5,2',5'-tetrachlorobiphenyl co-treated with 2,4,5,2',5'-pentachlorobiphenyl co-treated with 2,2',3',4,4',5-hexachlorobiphenyl co-treated with 2,4,5,2',4',5'-hexachlorobiphenyl co-treated with PCB 180] results in increased expression of OR1F19 mRNA (PMID 25510870)
- [2,4,4'-trichlorobiphenyl co-treated with 2,5,2',5'-tetrachlorobiphenyl co-treated with 2,4,5,2',5'-pentachlorobiphenyl co-treated with 2,2',3',4,4',5-hexachlorobiphenyl co-treated with 2,4,5,2',4',5'-hexachlorobiphenyl co-treated with PCB 180] results in increased expression of OR1J11 mRNA (PMID 25510870)
- [2,4,4'-trichlorobiphenyl co-treated with 2,5,2',5'-tetrachlorobiphenyl co-treated with 2,4,5,2',5'-pentachlorobiphenyl co-treated with 2,2',3',4,4',5-hexachlorobiphenyl co-treated with 2,4,5,2',4',5'-hexachlorobiphenyl co-treated with PCB 180] results in decreased expression of OR1L8 mRNA (PMID 25510870)
- [2,4,4'-trichlorobiphenyl co-treated with 2,5,2',5'-tetrachlorobiphenyl co-treated with 2,4,5,2',5'-pentachlorobiphenyl co-treated with 2,2',3',4,4',5-hexachlorobiphenyl co-treated with 2,4,5,2',4',5'-hexachlorobiphenyl co-treated with PCB 180] results in decreased expression of OR2A25 mRNA (PMID 25510870)
- [2,4,4'-trichlorobiphenyl co-treated with 2,5,2',5'-tetrachlorobiphenyl co-treated with 2,4,5,2',5'-pentachlorobiphenyl co-treated with 2,2',3',4,4',5-hexachlorobiphenyl co-treated with 2,4,5,2',4',5'-hexachlorobiphenyl co-treated with PCB 180] affects the expression of OR2AG1 mRNA (PMID 25510870)
- [2,4,4'-trichlorobiphenyl co-treated with 2,5,2',5'-tetrachlorobiphenyl co-treated with 2,4,5,2',5'-pentachlorobiphenyl co-treated with 2,2',3',4,4',5-hexachlorobiphenyl co-treated with 2,4,5,2',4',5'-hexachlorobiphenyl co-treated with PCB 180] results in decreased expression of OR2AG13 mRNA (PMID 25510870)
- [2,4,4'-trichlorobiphenyl co-treated with 2,5,2',5'-tetrachlorobiphenyl co-treated with 2,4,5,2',5'-pentachlorobiphenyl co-treated with 2,2',3',4,4',5-hexachlorobiphenyl co-treated with 2,4,5,2',4',5'-hexachlorobiphenyl co-treated with PCB 180] results in decreased expression of OR2AG2B mRNA (PMID 25510870)
- [2,4,4'-trichlorobiphenyl co-treated with 2,5,2',5'-tetrachlorobiphenyl co-treated with 2,4,5,2',5'-pentachlorobiphenyl co-treated with 2,2',3',4,4',5-hexachlorobiphenyl co-treated with 2,4,5,2',4',5'-hexachlorobiphenyl co-treated with PCB 180] results in decreased expression of OR2K2 mRNA (PMID 25510870)
- [2,4,4'-trichlorobiphenyl co-treated with 2,5,2',5'-tetrachlorobiphenyl co-treated with 2,4,5,2',5'-pentachlorobiphenyl co-treated with 2,2',3',4,4',5-hexachlorobiphenyl co-treated with 2,4,5,2',4',5'-hexachlorobiphenyl co-treated with PCB 180] results in decreased expression of OR2Z9 mRNA (PMID 25510870)
- [2,4,4'-trichlorobiphenyl co-treated with 2,5,2',5'-tetrachlorobiphenyl co-treated with 2,4,5,2',5'-pentachlorobiphenyl co-treated with 2,2',3',4,4',5-hexachlorobiphenyl co-treated with 2,4,5,2',4',5'-hexachlorobiphenyl co-treated with PCB 180] results in decreased expression of OR3A1B mRNA (PMID 25510870)
- [2,4,4'-trichlorobiphenyl co-treated with 2,5,2',5'-tetrachlorobiphenyl co-treated with 2,4,5,2',5'-pentachlorobiphenyl co-treated with 2,2',3',4,4',5-hexachlorobiphenyl co-treated with 2,4,5,2',4',5'-hexachlorobiphenyl co-treated with PCB 180] results in decreased expression of OR3A1C mRNA (PMID 25510870)
- [2,4,4'-trichlorobiphenyl co-treated with 2,5,2',5'-tetrachlorobiphenyl co-treated with 2,4,5,2',5'-pentachlorobiphenyl co-treated with 2,2',3',4,4',5-hexachlorobiphenyl co-treated with 2,4,5,2',4',5'-hexachlorobiphenyl co-treated with PCB 180] results in decreased expression of OR4A67 mRNA (PMID 25510870)
- [2,4,4'-trichlorobiphenyl co-treated with 2,5,2',5'-tetrachlorobiphenyl co-treated with 2,4,5,2',5'-pentachlorobiphenyl co-treated with 2,2',3',4,4',5-hexachlorobiphenyl co-treated with 2,4,5,2',4',5'-hexachlorobiphenyl co-treated with PCB 180] results in decreased expression of OR4C100 mRNA (PMID 25510870)
- [2,4,4'-trichlorobiphenyl co-treated with 2,5,2',5'-tetrachlorobiphenyl co-treated with 2,4,5,2',5'-pentachlorobiphenyl co-treated with 2,2',3',4,4',5-hexachlorobiphenyl co-treated with 2,4,5,2',4',5'-hexachlorobiphenyl co-treated with PCB 180] results in decreased expression of OR4C3 mRNA (PMID 25510870)
- [2,4,4'-trichlorobiphenyl co-treated with 2,5,2',5'-tetrachlorobiphenyl co-treated with 2,4,5,2',5'-pentachlorobiphenyl co-treated with 2,2',3',4,4',5-hexachlorobiphenyl co-treated with 2,4,5,2',4',5'-hexachlorobiphenyl co-treated with PCB 180] results in decreased expression of OR4D2 mRNA (PMID 25510870)
- [2,4,4'-trichlorobiphenyl co-treated with 2,5,2',5'-tetrachlorobiphenyl co-treated with 2,4,5,2',5'-pentachlorobiphenyl co-treated with 2,2',3',4,4',5-hexachlorobiphenyl co-treated with 2,4,5,2',4',5'-hexachlorobiphenyl co-treated with PCB 180] results in decreased expression of OR51H1 mRNA (PMID 25510870)
- [2,4,4'-trichlorobiphenyl co-treated with 2,5,2',5'-tetrachlorobiphenyl co-treated with 2,4,5,2',5'-pentachlorobiphenyl co-treated with 2,2',3',4,4',5-hexachlorobiphenyl co-treated with 2,4,5,2',4',5'-hexachlorobiphenyl co-treated with PCB 180] results in decreased expression of OR51K2 mRNA (PMID 25510870)
- [2,4,4'-trichlorobiphenyl co-treated with 2,5,2',5'-tetrachlorobiphenyl co-treated with 2,4,5,2',5'-pentachlorobiphenyl co-treated with 2,2',3',4,4',5-hexachlorobiphenyl co-treated with 2,4,5,2',4',5'-hexachlorobiphenyl co-treated with PCB 180] results in decreased expression of OR52E3 mRNA (PMID 25510870)
- [2,4,4'-trichlorobiphenyl co-treated with 2,5,2',5'-tetrachlorobiphenyl co-treated with 2,4,5,2',5'-pentachlorobiphenyl co-treated with 2,2',3',4,4',5-hexachlorobiphenyl co-treated with 2,4,5,2',4',5'-hexachlorobiphenyl co-treated with PCB 180] results in decreased expression of OR52X1 mRNA (PMID 25510870)
- [2,4,4'-trichlorobiphenyl co-treated with 2,5,2',5'-tetrachlorobiphenyl co-treated with 2,4,5,2',5'-pentachlorobiphenyl co-treated with 2,2',3',4,4',5-hexachlorobiphenyl co-treated with 2,4,5,2',4',5'-hexachlorobiphenyl co-treated with PCB 180] results in decreased expression of OR56B35 mRNA (PMID 25510870)
- [2,4,4'-trichlorobiphenyl co-treated with 2,5,2',5'-tetrachlorobiphenyl co-treated with 2,4,5,2',5'-pentachlorobiphenyl co-treated with 2,2',3',4,4',5-hexachlorobiphenyl co-treated with 2,4,5,2',4',5'-hexachlorobiphenyl co-treated with PCB 180] results in decreased expression of OR5A1 mRNA (PMID 25510870)
- [2,4,4'-trichlorobiphenyl co-treated with 2,5,2',5'-tetrachlorobiphenyl co-treated with 2,4,5,2',5'-pentachlorobiphenyl co-treated with 2,2',3',4,4',5-hexachlorobiphenyl co-treated with 2,4,5,2',4',5'-hexachlorobiphenyl co-treated with PCB 180] results in decreased expression of OR5AC16 mRNA (PMID 25510870)
- [2,4,4'-trichlorobiphenyl co-treated with 2,5,2',5'-tetrachlorobiphenyl co-treated with 2,4,5,2',5'-pentachlorobiphenyl co-treated with 2,2',3',4,4',5-hexachlorobiphenyl co-treated with 2,4,5,2',4',5'-hexachlorobiphenyl co-treated with PCB 180] results in decreased expression of OR5AK4 mRNA (PMID 25510870)
- [2,4,4'-trichlorobiphenyl co-treated with 2,5,2',5'-tetrachlorobiphenyl co-treated with 2,4,5,2',5'-pentachlorobiphenyl co-treated with 2,2',3',4,4',5-hexachlorobiphenyl co-treated with 2,4,5,2',4',5'-hexachlorobiphenyl co-treated with PCB 180] results in decreased expression of OR5AL5 mRNA (PMID 25510870)
- [2,4,4'-trichlorobiphenyl co-treated with 2,5,2',5'-tetrachlorobiphenyl co-treated with 2,4,5,2',5'-pentachlorobiphenyl co-treated with 2,2',3',4,4',5-hexachlorobiphenyl co-treated with 2,4,5,2',4',5'-hexachlorobiphenyl co-treated with PCB 180] results in decreased expression of OR5AQ1 mRNA (PMID 25510870)
- [2,4,4'-trichlorobiphenyl co-treated with 2,5,2',5'-tetrachlorobiphenyl co-treated with 2,4,5,2',5'-pentachlorobiphenyl co-treated with 2,2',3',4,4',5-hexachlorobiphenyl co-treated with 2,4,5,2',4',5'-hexachlorobiphenyl co-treated with PCB 180] results in decreased expression of OR5BH3 mRNA (PMID 25510870)
- [2,4,4'-trichlorobiphenyl co-treated with 2,5,2',5'-tetrachlorobiphenyl co-treated with 2,4,5,2',5'-pentachlorobiphenyl co-treated with 2,2',3',4,4',5-hexachlorobiphenyl co-treated with 2,4,5,2',4',5'-hexachlorobiphenyl co-treated with PCB 180] results in decreased expression of OR5D43 mRNA (PMID 25510870)
- [2,4,4'-trichlorobiphenyl co-treated with 2,5,2',5'-tetrachlorobiphenyl co-treated with 2,4,5,2',5'-pentachlorobiphenyl co-treated with 2,2',3',4,4',5-hexachlorobiphenyl co-treated with 2,4,5,2',4',5'-hexachlorobiphenyl co-treated with PCB 180] results in decreased expression of OR5K8 mRNA (PMID 25510870)
- [2,4,4'-trichlorobiphenyl co-treated with 2,5,2',5'-tetrachlorobiphenyl co-treated with 2,4,5,2',5'-pentachlorobiphenyl co-treated with 2,2',3',4,4',5-hexachlorobiphenyl co-treated with 2,4,5,2',4',5'-hexachlorobiphenyl co-treated with PCB 180] results in increased expression of OR5P4 mRNA (PMID 25510870)
- [2,4,4'-trichlorobiphenyl co-treated with 2,5,2',5'-tetrachlorobiphenyl co-treated with 2,4,5,2',5'-pentachlorobiphenyl co-treated with 2,2',3',4,4',5-hexachlorobiphenyl co-treated with 2,4,5,2',4',5'-hexachlorobiphenyl co-treated with PCB 180] results in decreased expression of OR5V1B mRNA (PMID 25510870)
- [2,4,4'-trichlorobiphenyl co-treated with 2,5,2',5'-tetrachlorobiphenyl co-treated with 2,4,5,2',5'-pentachlorobiphenyl co-treated with 2,2',3',4,4',5-hexachlorobiphenyl co-treated with 2,4,5,2',4',5'-hexachlorobiphenyl co-treated with PCB 180] results in decreased expression of OR6A2 mRNA (PMID 25510870)
- [2,4,4'-trichlorobiphenyl co-treated with 2,5,2',5'-tetrachlorobiphenyl co-treated with 2,4,5,2',5'-pentachlorobiphenyl co-treated with 2,2',3',4,4',5-hexachlorobiphenyl co-treated with 2,4,5,2',4',5'-hexachlorobiphenyl co-treated with PCB 180] results in decreased expression of OR6AE1 mRNA (PMID 25510870)
- [2,4,4'-trichlorobiphenyl co-treated with 2,5,2',5'-tetrachlorobiphenyl co-treated with 2,4,5,2',5'-pentachlorobiphenyl co-treated with 2,2',3',4,4',5-hexachlorobiphenyl co-treated with 2,4,5,2',4',5'-hexachlorobiphenyl co-treated with PCB 180] results in decreased expression of OR6B2B mRNA (PMID 25510870)
- [2,4,4'-trichlorobiphenyl co-treated with 2,5,2',5'-tetrachlorobiphenyl co-treated with 2,4,5,2',5'-pentachlorobiphenyl co-treated with 2,2',3',4,4',5-hexachlorobiphenyl co-treated with 2,4,5,2',4',5'-hexachlorobiphenyl co-treated with PCB 180] results in decreased expression of OR6B9 mRNA (PMID 25510870)
- [2,4,4'-trichlorobiphenyl co-treated with 2,5,2',5'-tetrachlorobiphenyl co-treated with 2,4,5,2',5'-pentachlorobiphenyl co-treated with 2,2',3',4,4',5-hexachlorobiphenyl co-treated with 2,4,5,2',4',5'-hexachlorobiphenyl co-treated with PCB 180] results in decreased expression of OR6C201 mRNA (PMID 25510870)
- [2,4,4'-trichlorobiphenyl co-treated with 2,5,2',5'-tetrachlorobiphenyl co-treated with 2,4,5,2',5'-pentachlorobiphenyl co-treated with 2,2',3',4,4',5-hexachlorobiphenyl co-treated with 2,4,5,2',4',5'-hexachlorobiphenyl co-treated with PCB 180] results in decreased expression of OR6Y1 mRNA (PMID 25510870)
- [2,4,4'-trichlorobiphenyl co-treated with 2,5,2',5'-tetrachlorobiphenyl co-treated with 2,4,5,2',5'-pentachlorobiphenyl co-treated with 2,2',3',4,4',5-hexachlorobiphenyl co-treated with 2,4,5,2',4',5'-hexachlorobiphenyl co-treated with PCB 180] results in increased expression of OR7G31 mRNA (PMID 25510870)
- [2,4,4'-trichlorobiphenyl co-treated with 2,5,2',5'-tetrachlorobiphenyl co-treated with 2,4,5,2',5'-pentachlorobiphenyl co-treated with 2,2',3',4,4',5-hexachlorobiphenyl co-treated with 2,4,5,2',4',5'-hexachlorobiphenyl co-treated with PCB 180] results in decreased expression of OR8B12 mRNA (PMID 25510870)
- [2,4,4'-trichlorobiphenyl co-treated with 2,5,2',5'-tetrachlorobiphenyl co-treated with 2,4,5,2',5'-pentachlorobiphenyl co-treated with 2,2',3',4,4',5-hexachlorobiphenyl co-treated with 2,4,5,2',4',5'-hexachlorobiphenyl co-treated with PCB 180] results in decreased expression of OR8B55 mRNA (PMID 25510870)
- [2,4,4'-trichlorobiphenyl co-treated with 2,5,2',5'-tetrachlorobiphenyl co-treated with 2,4,5,2',5'-pentachlorobiphenyl co-treated with 2,2',3',4,4',5-hexachlorobiphenyl co-treated with 2,4,5,2',4',5'-hexachlorobiphenyl co-treated with PCB 180] results in increased expression of OR8C20 mRNA (PMID 25510870)
- [2,4,4'-trichlorobiphenyl co-treated with 2,5,2',5'-tetrachlorobiphenyl co-treated with 2,4,5,2',5'-pentachlorobiphenyl co-treated with 2,2',3',4,4',5-hexachlorobiphenyl co-treated with 2,4,5,2',4',5'-hexachlorobiphenyl co-treated with PCB 180] results in decreased expression of OR8K18 mRNA (PMID 25510870)
- [2,4,4'-trichlorobiphenyl co-treated with 2,5,2',5'-tetrachlorobiphenyl co-treated with 2,4,5,2',5'-pentachlorobiphenyl co-treated with 2,2',3',4,4',5-hexachlorobiphenyl co-treated with 2,4,5,2',4',5'-hexachlorobiphenyl co-treated with PCB 180] results in decreased expression of OR8K23 mRNA (PMID 25510870)
- [2,4,4'-trichlorobiphenyl co-treated with 2,5,2',5'-tetrachlorobiphenyl co-treated with 2,4,5,2',5'-pentachlorobiphenyl co-treated with 2,2',3',4,4',5-hexachlorobiphenyl co-treated with 2,4,5,2',4',5'-hexachlorobiphenyl co-treated with PCB 180] results in decreased expression of ORM1 mRNA (PMID 25510870)
- [Tetrachlorodibenzodioxin co-treated with 2,4,5,2',4',5'-hexachlorobiphenyl co-treated with Diethylhexyl Phthalate co-treated with bisphenol A] results in increased expression of OSBPL5 mRNA (PMID 28433925)
- [2,4,4'-trichlorobiphenyl co-treated with 2,5,2',5'-tetrachlorobiphenyl co-treated with 2,4,5,2',5'-pentachlorobiphenyl co-treated with 2,2',3',4,4',5-hexachlorobiphenyl co-treated with 2,4,5,2',4',5'-hexachlorobiphenyl co-treated with PCB 180] results in increased expression of OTUD4 mRNA (PMID 25510870)
- [2,4,4'-trichlorobiphenyl co-treated with 2,5,2',5'-tetrachlorobiphenyl co-treated with 2,4,5,2',5'-pentachlorobiphenyl co-treated with 2,2',3',4,4',5-hexachlorobiphenyl co-treated with 2,4,5,2',4',5'-hexachlorobiphenyl co-treated with PCB 180] results in increased expression of OTX1 mRNA (PMID 25510870)
- [2,4,4'-trichlorobiphenyl co-treated with 2,5,2',5'-tetrachlorobiphenyl co-treated with 2,4,5,2',5'-pentachlorobiphenyl co-treated with 2,2',3',4,4',5-hexachlorobiphenyl co-treated with 2,4,5,2',4',5'-hexachlorobiphenyl co-treated with PCB 180] results in decreased expression of OVGP1 mRNA (PMID 25510870)
- [2,4,4'-trichlorobiphenyl co-treated with 2,5,2',5'-tetrachlorobiphenyl co-treated with 2,4,5,2',5'-pentachlorobiphenyl co-treated with 2,2',3',4,4',5-hexachlorobiphenyl co-treated with 2,4,5,2',4',5'-hexachlorobiphenyl co-treated with PCB 180] results in decreased expression of OXCT2A mRNA (PMID 25510870)
- [2,4,4'-trichlorobiphenyl co-treated with 2,5,2',5'-tetrachlorobiphenyl co-treated with 2,4,5,2',5'-pentachlorobiphenyl co-treated with 2,2',3',4,4',5-hexachlorobiphenyl co-treated with 2,4,5,2',4',5'-hexachlorobiphenyl co-treated with PCB 180] results in decreased expression of OXLD1 mRNA (PMID 25510870)
- [2,4,4'-trichlorobiphenyl co-treated with 2,5,2',5'-tetrachlorobiphenyl co-treated with 2,4,5,2',5'-pentachlorobiphenyl co-treated with 2,2',3',4,4',5-hexachlorobiphenyl co-treated with 2,4,5,2',4',5'-hexachlorobiphenyl co-treated with PCB 180] results in increased expression of PABPC2 mRNA (PMID 25510870)
- [2,4,4'-trichlorobiphenyl co-treated with 2,5,2',5'-tetrachlorobiphenyl co-treated with 2,4,5,2',5'-pentachlorobiphenyl co-treated with 2,2',3',4,4',5-hexachlorobiphenyl co-treated with 2,4,5,2',4',5'-hexachlorobiphenyl co-treated with PCB 180] results in decreased expression of PABPC6 mRNA (PMID 25510870)
- [2,4,4'-trichlorobiphenyl co-treated with 2,5,2',5'-tetrachlorobiphenyl co-treated with 2,4,5,2',5'-pentachlorobiphenyl co-treated with 2,2',3',4,4',5-hexachlorobiphenyl co-treated with 2,4,5,2',4',5'-hexachlorobiphenyl co-treated with PCB 180] results in increased expression of PADI4 mRNA (PMID 25510870)
- [2,4,4'-trichlorobiphenyl co-treated with 2,5,2',5'-tetrachlorobiphenyl co-treated with 2,4,5,2',5'-pentachlorobiphenyl co-treated with 2,2',3',4,4',5-hexachlorobiphenyl co-treated with 2,4,5,2',4',5'-hexachlorobiphenyl co-treated with PCB 180] results in decreased expression of PADI6 mRNA (PMID 25510870)
- [2,4,4'-trichlorobiphenyl co-treated with 2,5,2',5'-tetrachlorobiphenyl co-treated with 2,4,5,2',5'-pentachlorobiphenyl co-treated with 2,2',3',4,4',5-hexachlorobiphenyl co-treated with 2,4,5,2',4',5'-hexachlorobiphenyl co-treated with PCB 180] results in increased expression of PALB2 mRNA (PMID 25510870)
- [2,4,4'-trichlorobiphenyl co-treated with 2,5,2',5'-tetrachlorobiphenyl co-treated with 2,4,5,2',5'-pentachlorobiphenyl co-treated with 2,2',3',4,4',5-hexachlorobiphenyl co-treated with 2,4,5,2',4',5'-hexachlorobiphenyl co-treated with PCB 180] results in increased expression of PAPLN mRNA (PMID 25510870)
- [2,4,4'-trichlorobiphenyl co-treated with 2,5,2',5'-tetrachlorobiphenyl co-treated with 2,4,5,2',5'-pentachlorobiphenyl co-treated with 2,2',3',4,4',5-hexachlorobiphenyl co-treated with 2,4,5,2',4',5'-hexachlorobiphenyl co-treated with PCB 180] results in decreased expression of PAQR9 mRNA (PMID 25510870)
- [2,4,4'-trichlorobiphenyl co-treated with 2,5,2',5'-tetrachlorobiphenyl co-treated with 2,4,5,2',5'-pentachlorobiphenyl co-treated with 2,2',3',4,4',5-hexachlorobiphenyl co-treated with 2,4,5,2',4',5'-hexachlorobiphenyl co-treated with PCB 180] results in increased expression of PARP14 mRNA (PMID 25510870)
- [2,4,4'-trichlorobiphenyl co-treated with 2,5,2',5'-tetrachlorobiphenyl co-treated with 2,4,5,2',5'-pentachlorobiphenyl co-treated with 2,2',3',4,4',5-hexachlorobiphenyl co-treated with 2,4,5,2',4',5'-hexachlorobiphenyl co-treated with PCB 180] results in increased expression of PARPBP mRNA (PMID 25510870)
- [2,4,4'-trichlorobiphenyl co-treated with 2,5,2',5'-tetrachlorobiphenyl co-treated with 2,4,5,2',5'-pentachlorobiphenyl co-treated with 2,2',3',4,4',5-hexachlorobiphenyl co-treated with 2,4,5,2',4',5'-hexachlorobiphenyl co-treated with PCB 180] results in decreased expression of PARVA mRNA (PMID 25510870)
- [2,4,4'-trichlorobiphenyl co-treated with 2,5,2',5'-tetrachlorobiphenyl co-treated with 2,4,5,2',5'-pentachlorobiphenyl co-treated with 2,2',3',4,4',5-hexachlorobiphenyl co-treated with 2,4,5,2',4',5'-hexachlorobiphenyl co-treated with PCB 180] results in increased expression of PASK mRNA (PMID 25510870)
- [2,4,4'-trichlorobiphenyl co-treated with 2,5,2',5'-tetrachlorobiphenyl co-treated with 2,4,5,2',5'-pentachlorobiphenyl co-treated with 2,2',3',4,4',5-hexachlorobiphenyl co-treated with 2,4,5,2',4',5'-hexachlorobiphenyl co-treated with PCB 180] results in increased expression of PBK mRNA (PMID 25510870)
- [2,4,4'-trichlorobiphenyl co-treated with 2,5,2',5'-tetrachlorobiphenyl co-treated with 2,4,5,2',5'-pentachlorobiphenyl co-treated with 2,2',3',4,4',5-hexachlorobiphenyl co-treated with 2,4,5,2',4',5'-hexachlorobiphenyl co-treated with PCB 180] results in increased expression of PBRM1 mRNA (PMID 25510870)
- [2,4,4'-trichlorobiphenyl co-treated with 2,5,2',5'-tetrachlorobiphenyl co-treated with 2,4,5,2',5'-pentachlorobiphenyl co-treated with 2,2',3',4,4',5-hexachlorobiphenyl co-treated with 2,4,5,2',4',5'-hexachlorobiphenyl co-treated with PCB 180] results in decreased expression of PBX1 mRNA (PMID 25510870)
- [2,4,4'-trichlorobiphenyl co-treated with 2,5,2',5'-tetrachlorobiphenyl co-treated with 2,4,5,2',5'-pentachlorobiphenyl co-treated with 2,2',3',4,4',5-hexachlorobiphenyl co-treated with 2,4,5,2',4',5'-hexachlorobiphenyl co-treated with PCB 180] results in decreased expression of PCDH11X mRNA (PMID 25510870)
- [2,4,4'-trichlorobiphenyl co-treated with 2,5,2',5'-tetrachlorobiphenyl co-treated with 2,4,5,2',5'-pentachlorobiphenyl co-treated with 2,2',3',4,4',5-hexachlorobiphenyl co-treated with 2,4,5,2',4',5'-hexachlorobiphenyl co-treated with PCB 180] results in decreased expression of PCDH9 mRNA (PMID 25510870)
- [2,4,4'-trichlorobiphenyl co-treated with 2,5,2',5'-tetrachlorobiphenyl co-treated with 2,4,5,2',5'-pentachlorobiphenyl co-treated with 2,2',3',4,4',5-hexachlorobiphenyl co-treated with 2,4,5,2',4',5'-hexachlorobiphenyl co-treated with PCB 180] results in increased expression of PCDHA8 mRNA (PMID 25510870)
- [2,4,4'-trichlorobiphenyl co-treated with 2,5,2',5'-tetrachlorobiphenyl co-treated with 2,4,5,2',5'-pentachlorobiphenyl co-treated with 2,2',3',4,4',5-hexachlorobiphenyl co-treated with 2,4,5,2',4',5'-hexachlorobiphenyl co-treated with PCB 180] results in increased expression of PCDHB16 mRNA (PMID 25510870)
- [2,4,4'-trichlorobiphenyl co-treated with 2,5,2',5'-tetrachlorobiphenyl co-treated with 2,4,5,2',5'-pentachlorobiphenyl co-treated with 2,2',3',4,4',5-hexachlorobiphenyl co-treated with 2,4,5,2',4',5'-hexachlorobiphenyl co-treated with PCB 180] results in increased expression of PCDHB17 mRNA (PMID 25510870)
